Curated chemical-gene interactions, Comparative Toxicogenomics Database
Organism: Mus musculus

The compound results in increased expression of protein:
- Nherf1 (PMID 22434383)

Compound: acetonitrile (MeSH C032159)
